Protein: HDGF (heparin binding growth factor)
Species: Homo sapiens
Database: PhosphoSitePlus regulatory sites
Protein type: Cytokine; Transcription regulation
UniProt: P51858

Modified sites with a known effect (1):
- K80 sumoylation: FGKPNKRkGFSEGLW | domain PWWP | function: molecular association, regulation | other binding: DNA (disrupted) | PMID 18331345
